Pathway figure: Epstein–Barr Virus Lytic Reactivation Induces IgG4 Production by Host B Lymphocytes in Graves' Disease Patients and Controls: A Subset of Graves' Disease Is an IgG4-Related Disease-Like Condition
Paper: Epstein–Barr Virus Lytic Reactivation Induces IgG4 Production by Host B Lymphocytes in Graves' Disease Patients and Controls: A Subset of Graves' Disease Is an IgG4-Related Disease-Like Condition. Keiko Nagata, et al. Viral Immunol. 2018 Oct 1;31(8):540-547. PMC6205085, F1

Caption: Pathway for EBV reactivation-induced Ig production. B cells newly infected by EBV become latency 3 and express LMP1. LMP1 activates host cells (polyclonal B cell activation). LMP1 stimulates AID expression through NF-κB, which enables host cells to class-switch Ig. EBV reactivation induces plasma cell differentiation and Ig production. AID, activation-induced cytidine deaminase; EBV, Epstein–Barr virus; Ig, immunoglobulin; NF-κB, nuclear factor-kappa B.
